# ATP synthase protein 8 (ATP8, Q0080, UniProt P00856); also called A6L, ATP-associated protein 1, F-ATPase subunit 8

Organism: Saccharomyces cerevisiae S288C
Location: Mitochondrion membrane; Single-pass membrane protein
General function: Involved in hydrogen ion transmembrane transporter acti
Specific function: Mitochondrial membrane ATP synthase (F(1)F(0) ATP synthase or Complex V) produces ATP from ADP in the presence of a proton gradient across the membrane which is generated by electron transport complexes of the respiratory chain. F-type ATPases consist of two structural domains, F(1) - containing the extramembraneous catalytic core and F(0) - containing the membrane proton channel, linked together by a central stalk and a peripheral stalk. During catalysis, ATP synthesis in the catalytic domain of F(1) is coupled via a rotary mechanism of the central stalk subunits to proton translocation. Part of the complex F(0) domain. Minor subunit located with subunit a in the membrane

## Gene Ontology
Component: cell part; membrane part; mitochondrial proton-transporting ATP synthase complex, coupling factor F(o); mitochondrial membrane part
Function: monovalent inorganic cation transmembrane transporter activity; hydrogen ion transmembrane transporter activity; transporter activity; transmembrane transporter activity; substrate-specific transmembrane transporter activity; ion transmembrane transporter activity; cation transmembrane transporter activity; inorganic cation transmembrane transporter activity
Process: nitrogen compound metabolic process; cellular nitrogen compound metabolic process; nucleobase, nucleoside, nucleotide and nucleic acid metabolic process; nucleobase, nucleoside and nucleotide metabolic process; nucleoside phosphate metabolic process; nucleotide metabolic process; metabolic process; purine nucleotide metabolic process; purine nucleotide biosynthetic process; purine nucleoside triphosphate biosynthetic process; purine ribonucleoside triphosphate biosynthetic process; ATP biosynthetic process; ATP synthesis coupled proton transport

## References
PMID 6223276, PMID 6387398, PMID 9872396